MNXR131797: maltose-6'-phosphate glucosidase

Reaction: alpha-D-glucose 6-phosphate (MNXM1105855) + keto-D-fructose (MNXM1363863) = Trehalulose 6'-phosphate (MNXM169295) + H2O (WATER)
Not balanced or not checked.
EC numbers: 3.2.1.122 (maltose-6'-phosphate glucosidase)

The same reaction in each source database:
- SABIO-RK 13157: H2O + Trehalulose 6'-phosphate = alpha-D-Glucose 6-phosphate + D-Fructose
